Caffeine and theobromine metabolism
Organism: Homo sapiens. WikiPathways WP3633.
Classified as: xenobiotic metabolic pathway; caffeine metabolic pathway

Metabolism pathway of two compounds commonly found in human samples: caffeine and theobromine.

Interactions:
- 1,7-dimethyluric acid is converted to 7-methyluric acid (catalysed by XDH)
- paraxanthine is converted to AFMU (catalysed by NAT2)
- paraxanthine is converted to 1,7-dimethyluric acid (catalysed by CYP1A2, CYP2A6)
- paraxanthine is converted to 1-methylxanthine (catalysed by CYP1A2)
- paraxanthine is converted to 7-methylxanthine
- 1-methylxanthine is converted to 1-methyluric acid (catalysed by XDH)
- 1-methylxanthine is converted to Xanthine
- Xanthine leads to [Purine metabolism]
- 7-methylxanthine is converted to Xanthine
- caffeine is converted to paraxanthine (catalysed by CYP1A2; XMetDB XMETDB64)
- caffeine is converted to theobromine
- theobromine is converted to caffeine
- theobromine is converted to 3,7-dimethyluric acid (catalysed by XDH)

Genes and proteins (4): CYP1A2, XDH, NAT2, CYP2A6

Metabolites: theobromine (HMDB0002825), Xanthine (HMDB0000292), AFMU (CHEBI:32643), 1-methyluric acid (HMDB0003099), 3,7-dimethyluric acid (HMDB0001982), caffeine (HMDB0001847), paraxanthine (HMDB0001860), 1-methylxanthine (HMDB0010738), 1,7-dimethyluric acid (HMDB0011103), 7-methylxanthine (HMDB0001991), 7-methyluric acid (HMDB0011107)

Linked pathways: Purine metabolism
Notes on components:
- XDH: Generally: EC 1.17.3.2
References:
- Denis M. Grant et al. (1983) Variability in caffeine metabolism Clinical Pharmacology and Therapeutics. PMID 6687705